# ALG11 deficiency
KEGG variant 440138v1, Homo sapiens
Type: Loss of function
Gene: ALG11  ALG11 alpha-1,2-mannosyltransferase

Variations
  mutations; OmimVar: 613666

Networks
  N-Glycan biosynthesis (nt06015)

Diseases
  Congenital disorders of glycosylation type I (H00118)

References
  Thiel C et al. Improved diagnostics lead to identification of three new patients with congenital disorder of glycosylation-Ip. Hum Mutat 33:485-7 (2012) PMID:22213132
